# M2_polarization
Type: phenotype
Organism: Homo sapiens
Identifier: SIGNOR-PH55

Curated causal relations that act on it:
1. CCL2 (C-C motif chemokine 2) up-regulates M2_polarization (phenotype) (indirect).
  Evidence (PMID 33505964; Homo sapiens): Exosomes from tumor cells package assorted proteins and chemokines with immunomodulatory capability, including CSF-1, CCL2, and TGF-β, to promote M2-like characterization of TAMs
2. CCR6 (C-C chemokine receptor type 6) up-regulates M2_polarization (phenotype) (indirect).
  Evidence (PMID 37398643; Homo sapiens, pancreatic cancer cell): Senescent tumor cells acquire SASP with enhanced secretion of CCL20, acting on CCR6 receptors of precursor macrophages to favor the immunocompromised M2 phenotype.
3. CSF1 (Macrophage colony-stimulating factor 1) up-regulates M2_polarization (phenotype) (indirect).
  Evidence (PMID 33505964; Homo sapiens): Exosomes from tumor cells package assorted proteins and chemokines with immunomodulatory capability, including CSF-1, CCL2, and TGF-β, to promote M2-like characterization of TAMs
4. FCGR1A (High affinity immunoglobulin gamma Fc receptor I) up-regulates M2_polarization (phenotype) (indirect).
  Evidence (PMID 24445665; Homo sapiens): Although crosslinking of activating FcgammaRs on monocytes and macrophages induces the production of several pro-inflammatory cytokines and chemokines, immune complex-mediated signalling via activating FcgammaRs together with Toll-like receptor (TLR) triggering induces a specific M2 activation state in macrophages macrophages in this state were termed M2b or regulatory macrophages.
5. IL33 (Interleukin-33) up-regulates M2_polarization (phenotype).
  Evidence (PMID 36660926; Homo sapiens, M2 macrophage): IL-33 secreted by pericytes and CAFs promotes M2 polarization and induced MMP9 expression in M2 TAMs facilitating metastasis development via the IL-33-ST2-NF-κB-MMP9-laminin pathway in a mouse model of pancreatic cancer
6. IRF4 (Interferon regulatory factor 4) up-regulates M2_polarization (phenotype) (indirect).
  Evidence (PMID 22378047; Homo sapiens): IL-4-induced c-Myc activity controls a subset of M2-associated genes. IL-4 also induces the M2-polarizing JMJD3-IRF4 axis to inhibit IRF5-mediated M1 polarization.
  Evidence (PMID 20729857; Homo sapiens): We found Irf4 to be one of the direct targets of Jmjd3-mediated demethylation. Finally, we found that Irf4 is a transcription factor crucial for the induction of M2 macrophage responses.
7. KDM6B (Lysine-specific demethylase 6B) up-regulates M2_polarization (phenotype) (indirect).
  Evidence (PMID 22378047; Homo sapiens): IL-4-induced c-Myc activity controls a subset of M2-associated genes. IL-4 also induces the M2-polarizing JMJD3-IRF4 axis to inhibit IRF5-mediated M1 polarization.
8. L-ornithine (small molecule) up-regulates the activity of M2_polarization (phenotype) (indirect).
  Evidence (PMID 25386178): In general, M2 type macrophages act as anti-inflammatory cells via diversion of arginine away from NOS or via the synthesis of downstream products derived from the ornithine that is generated via arginase
  Evidence (PMID 24669294): While investigating the factors that regulate macrophage arginine metabolism, Mills and colleagues found that macrophages activated in mouse strains with Th1 and Th2 backgrounds differed qualitatively in their ability to respond to the classic stimuli IFN-γ or lipopolysaccharide (LPS) or both and defined an important metabolic difference in the pathway: M1 macrophages made the toxic nitric oxide (NO), whereas M2 macrophages made the trophic polyamines
9. MAPK14 (Mitogen-activated protein kinase 14) up-regulates M2_polarization (phenotype) (indirect).
  Evidence (PMID 22933625): The IL-10-mediated shift in macrophage phenotype in injured muscle may be amplified by activation of mitogen-activated protein kinase (MAPK), especially p38 MAPK, through signaling that is antagonized by MAPK phosphatase-1 (MKP-1).
10. PPARG (Peroxisome proliferator-activated receptor gamma) up-regulates M2_polarization (phenotype) (indirect).
  Evidence (PMID 17681149; Homo sapiens): This mechanism is mainly operative in native monocytes that, in the presence of an appropriate M2 stimulus such as IL-4, can be primed by PPARg ligands to an enhanced M2 phenotype.
11. SMAD2/SMAD4 (complex: SMAD4, SMAD2) up-regulates M2_polarization (phenotype) (indirect).
  Evidence (PMID 22703233; Homo sapiens): Our results establish a novel biological role for TGFbeta signaling in controlling expression of genes characteristic for alternatively activated macrophages. We speculate that lack of TbetaRII signaling reduces the anti-inflammatory M2 phenotype of macrophages because of reduced expression of these products.
  Evidence (PMID 27418133; Homo sapiens): The SMAD2/3 and PI3K/AKT signaling pathways were crucial for TGF-?-induced SNAIL overexpression in THP-1 cells. These findings suggest that TGF-? skews macrophage polarization towards a M2-like phenotype via SNAIL up-regulation, and blockade of TGF-?/SNAIL signaling restores the production of pro-inflammatory cytokines
12. SMAD3/SMAD4 (complex: SMAD3, SMAD4) up-regulates M2_polarization (phenotype) (indirect).
  Evidence (PMID 27418133; Homo sapiens): The SMAD2/3 and PI3K/AKT signaling pathways were crucial for TGF-?-induced SNAIL overexpression in THP-1 cells. These findings suggest that TGF-? skews macrophage polarization towards a M2-like phenotype via SNAIL up-regulation, and blockade of TGF-?/SNAIL signaling restores the production of pro-inflammatory cytokines
  Evidence (PMID 22703233; Homo sapiens): Our results establish a novel biological role for TGFbeta signaling in controlling expression of genes characteristic for alternatively activated macrophages. We speculate that lack of TbetaRII signaling reduces the anti-inflammatory M2 phenotype of macrophages because of reduced expression of these products.
13. STAT3 (Signal transducer and activator of transcription 3) up-regulates M2_polarization (phenotype) (indirect).
  Evidence (PMID 10347215; Homo sapiens): The data presented this far show that the JAK-STAT signaling pathway and specifically Stat3 and Jak1 are required for induction of IL-10-dependent anti-inflammatory and developmental responses in macrophages.
14. STAT6 (Signal transducer and activator of transcription 6) up-regulates M2_polarization (phenotype) (indirect).
  Evidence (PMID 22025054; Homo sapiens): IL-4R signals through a JAKSTAT6 pathway, and many of the genes associated with mouse M2 macrophages are regulated by STAT6, including arginase 1 (Arg1), macrophage mannose receptor 1 (Mrc1; also known as Cd206), resistin-like-? (Retnla; also known as Fizz1) and chitinase 3-like 3 (Chi3l3; also known as Ym1).